Curated chemical-gene interactions, Comparative Toxicogenomics Database (part 24 of 72)
Organism: Homo sapiens

- [[Gasoline co-treated with Ethanol] results in increased abundance of [the compound co-treated with Polycyclic Aromatic Hydrocarbons]] which results in decreased expression of GLIS3 mRNA (PMID 29432896)
- [[Gasoline co-treated with isobutyl alcohol] results in increased abundance of [the compound co-treated with Polycyclic Aromatic Hydrocarbons]] which results in decreased expression of GLIS3 mRNA (PMID 29432896)
- [Gasoline results in increased abundance of [the compound co-treated with Polycyclic Aromatic Hydrocarbons]] which results in decreased expression of GLIS3 mRNA (PMID 29432896)
- [Air Pollutants results in increased abundance of the compound] which results in decreased expression of GLMN mRNA (PMID 37586242)
- [[Gasoline co-treated with isobutyl alcohol] results in increased abundance of [the compound co-treated with Polycyclic Aromatic Hydrocarbons]] which results in decreased expression of GLMP mRNA (PMID 29432896)
- [Vehicle Emissions results in increased abundance of the compound] which results in increased expression of GLOD4 mRNA (PMID 36877189)
- [Air Pollutants results in increased abundance of the compound] which results in decreased expression of GLRB mRNA (PMID 37586242)
- [[Gasoline co-treated with 1-Butanol] results in increased abundance of [the compound co-treated with Polycyclic Aromatic Hydrocarbons]] which results in decreased expression of GLRX mRNA (PMID 29432896)
- [[Gasoline co-treated with Ethanol] results in increased abundance of [the compound co-treated with Polycyclic Aromatic Hydrocarbons]] which results in decreased expression of GLRX mRNA (PMID 29432896)
- [[Gasoline co-treated with isobutyl alcohol] results in increased abundance of [the compound co-treated with Polycyclic Aromatic Hydrocarbons]] which results in decreased expression of GLRX mRNA (PMID 29432896)
- [Gasoline results in increased abundance of [the compound co-treated with Polycyclic Aromatic Hydrocarbons]] which results in decreased expression of GLRX mRNA (PMID 29432896)
- [Air Pollutants results in increased abundance of the compound] which results in decreased expression of GLRX2 mRNA (PMID 37586242)
- [Air Pollutants results in increased abundance of the compound] which results in decreased expression of GLT8D1 mRNA (PMID 37586242)
- [Air Pollutants results in increased abundance of the compound] which results in decreased expression of GLT8D2 mRNA (PMID 37586242)
- [Air Pollutants results in increased abundance of the compound analog] which results in decreased expression of GLUL mRNA (PMID 38156290)
- [Air Pollutants results in increased abundance of the compound] which results in decreased expression of GLUL mRNA (PMID 38156290)
- [Air Pollutants results in increased abundance of the compound] which results in increased expression of GLYR1 mRNA (PMID 37586242)
- [Air Pollutants results in increased abundance of the compound] which results in decreased expression of GM2A mRNA (PMID 38156290)
- [Air Pollutants results in increased abundance of the compound] which results in decreased expression of GMCL1 mRNA (PMID 37586242)
- [Air Pollutants results in increased abundance of the compound] which results in decreased expression of GMFB mRNA (PMID 37586242)
- [[Gasoline co-treated with 1-Butanol] results in increased abundance of [the compound co-treated with Polycyclic Aromatic Hydrocarbons]] which results in decreased expression of GMFB mRNA (PMID 29432896)
- [Air Pollutants results in increased abundance of the compound] which results in increased expression of GMIP mRNA (PMID 37586242)
- 2-methyl-2H-pyrazole-3-carboxylic acid (2-methyl-4-o-tolylazophenyl)amide inhibits the reaction [the compound results in increased expression of GMNN mRNA] (PMID 28655636)
- [Air Pollutants results in increased abundance of the compound] which results in decreased expression of GMNN mRNA (PMID 37586242)
- [Air Pollutants results in increased abundance of the compound analog] which results in decreased expression of GMPR mRNA (PMID 38156290)
- [Air Pollutants results in increased abundance of the compound] which results in decreased expression of GMPR mRNA (PMID 38156290)
- [Air Pollutants results in increased abundance of the compound] which results in decreased expression of GMPR2 mRNA (PMID 37586242)
- [Vehicle Emissions results in increased abundance of the compound] which results in decreased expression of GMPR2 mRNA (PMID 36877189)
- [[Gasoline co-treated with 1-Butanol] results in increased abundance of [the compound co-treated with Polycyclic Aromatic Hydrocarbons]] which results in increased expression of GNA11 mRNA (PMID 29432896)
- [Air Pollutants results in increased abundance of the compound] which results in increased expression of GNA14-AS1 mRNA (PMID 37586242)
- [[Gasoline co-treated with 1-Butanol] results in increased abundance of [the compound co-treated with Polycyclic Aromatic Hydrocarbons]] which results in increased expression of GNA15 mRNA (PMID 29432896)
- [Air Pollutants results in increased abundance of the compound] which results in decreased expression of GNAI1 mRNA (PMID 37586242)
- [[Gasoline co-treated with 1-Butanol] results in increased abundance of [the compound co-treated with Polycyclic Aromatic Hydrocarbons]] which results in increased expression of GNAI2 mRNA (PMID 29432896)
- [Air Pollutants results in increased abundance of the compound] which affects the methylation of and affects the expression of GNAI3 mRNA (PMID 33212358)
- [Air Pollutants results in increased abundance of the compound] which results in decreased expression of GNAI3 mRNA (PMID 37586242)
- [Vehicle Emissions results in increased abundance of the compound] which results in decreased expression of GNAL mRNA (PMID 36877189)
- [Air Pollutants results in increased abundance of the compound] which results in increased expression of GNAO1-AS1 mRNA (PMID 37586242)
- [Vehicle Emissions results in increased abundance of the compound] which results in decreased expression of GNB1 mRNA (PMID 36877189)
- [Air Pollutants results in increased abundance of the compound] which results in decreased expression of GNE mRNA (PMID 37586242)
- oxidized-L-alpha-1-palmitoyl-2-arachidonoyl-sn-glycero-3-phosphorylcholine promotes the reaction [the compound affects the expression of GNE mRNA] (PMID 17655762)
- the compound promotes the reaction [oxidized-L-alpha-1-palmitoyl-2-arachidonoyl-sn-glycero-3-phosphorylcholine affects the expression of GNE mRNA] (PMID 17655762)
- [[Gasoline co-treated with isobutyl alcohol] results in increased abundance of [the compound co-treated with Polycyclic Aromatic Hydrocarbons]] which results in decreased expression of GNG10 mRNA (PMID 29432896)
- [Air Pollutants results in increased abundance of the compound] which results in decreased expression of GNG11 mRNA (PMID 37586242, 38156290, 38200189)
- [Air Pollutants results in increased abundance of the compound] which affects the methylation of GNG13 gene (PMID 38723642)
- [Air Pollutants results in increased abundance of the compound] which results in increased expression of GNG2 mRNA (PMID 38156290)
- [Air Pollutants results in increased abundance of the compound] which results in increased expression of GNG4 mRNA (PMID 34015297)
- [Air Pollutants results in increased abundance of the compound] which results in increased expression of GNG8 mRNA (PMID 37586242)
- [Vehicle Emissions results in increased abundance of the compound] which results in decreased expression of GNL3L mRNA (PMID 36877189)
- [Air Pollutants results in increased abundance of the compound] which results in decreased expression of GNPAT mRNA (PMID 37586242)
- [Air Pollutants results in increased abundance of the compound] which results in increased expression of GNPDA1 mRNA (PMID 38156290)
- 2-methyl-2H-pyrazole-3-carboxylic acid (2-methyl-4-o-tolylazophenyl)amide inhibits the reaction [the compound results in increased expression of GNPDA2 mRNA] (PMID 28655636)
- [Air Pollutants results in increased abundance of the compound] which results in decreased expression of GNPDA2 mRNA (PMID 37586242)
- [Vehicle Emissions results in increased abundance of the compound] which results in increased expression of GNPDA2 mRNA (PMID 36877189)
- [Air Pollutants results in increased abundance of the compound] which results in decreased expression of GNPNAT1 mRNA (PMID 37586242)
- [Vehicle Emissions results in increased abundance of the compound] which results in increased expression of GNS mRNA (PMID 36877189)
- [Air Pollutants results in increased abundance of the compound] which results in decreased expression of GOLGA5 mRNA (PMID 37586242)
- [Air Pollutants results in increased abundance of the compound] which results in increased expression of GOLGA8B mRNA (PMID 38156290)
- [Air Pollutants results in increased abundance of the compound] which results in decreased expression of GOLPH3 mRNA (PMID 37586242)
- [Air Pollutants results in increased abundance of the compound] which results in decreased expression of GOLPH3L mRNA (PMID 37586242)
- [Air Pollutants results in increased abundance of the compound] which results in decreased expression of GOLT1B mRNA (PMID 37586242)
- [Air Pollutants results in increased abundance of the compound] which results in decreased expression of GON7 mRNA (PMID 37586242)
- [Air Pollutants results in increased abundance of the compound] which results in decreased expression of GORAB mRNA (PMID 37586242)
- [Air Pollutants results in increased abundance of the compound] which results in increased expression of GORAB mRNA (PMID 38156290)
- [Vehicle Emissions results in increased abundance of the compound] which results in increased expression of GOSR1 mRNA (PMID 36877189)
- [Air Pollutants results in increased abundance of the compound] which results in increased expression of GOT1 mRNA (PMID 38156290)
- [[Gasoline co-treated with Ethanol] results in increased abundance of [the compound co-treated with Polycyclic Aromatic Hydrocarbons]] which results in decreased expression of GOT1 mRNA (PMID 29432896)
- [Air Pollutants results in increased abundance of the compound] which results in decreased expression of GOT2 mRNA (PMID 37586242)
- [Air Pollutants results in increased abundance of the compound] which results in decreased expression of GP9 mRNA (PMID 38200189)
- [Air Pollutants results in increased abundance of the compound] which results in decreased expression of GPALPP1 mRNA (PMID 37586242)
- [Air Pollutants results in increased abundance of the compound] which results in decreased expression of GPAM mRNA (PMID 37586242)
- [Air Pollutants results in increased abundance of the compound] which results in decreased expression of GPANK1 mRNA (PMID 37586242)
- [Air Pollutants results in increased abundance of the compound analog] which results in increased expression of GPAT3 mRNA (PMID 38156290)
- [Air Pollutants results in increased abundance of the compound] which results in decreased expression of GPAT3 mRNA (PMID 37586242)
- [Air Pollutants results in increased abundance of the compound] which results in increased expression of GPAT3 mRNA (PMID 38156290)
- [Air Pollutants results in increased abundance of the compound] which results in increased expression of GPATCH2L mRNA (PMID 38156290)
- [Vehicle Emissions results in increased abundance of the compound] which results in decreased expression of GPATCH2L mRNA (PMID 36877189)
- [Air Pollutants results in increased abundance of the compound] which results in decreased expression of GPBP1 mRNA (PMID 37586242)
- [[Gasoline co-treated with 1-Butanol] results in increased abundance of [the compound co-treated with Polycyclic Aromatic Hydrocarbons]] which results in increased expression of GPC1 mRNA (PMID 29432896)
- [[Gasoline co-treated with Ethanol] results in increased abundance of [the compound co-treated with Polycyclic Aromatic Hydrocarbons]] which results in increased expression of GPC1 mRNA (PMID 29432896)
- [[Gasoline co-treated with isobutyl alcohol] results in increased abundance of [the compound co-treated with Polycyclic Aromatic Hydrocarbons]] which results in increased expression of GPC1 mRNA (PMID 29432896)
- [Gasoline results in increased abundance of [the compound co-treated with Polycyclic Aromatic Hydrocarbons]] which results in increased expression of GPC1 mRNA (PMID 29432896)
- [Air Pollutants results in increased abundance of the compound] which results in decreased expression of GPC6 mRNA (PMID 37586242)
- [Air Pollutants results in increased abundance of the compound analog] which results in increased expression of GPCPD1 mRNA (PMID 38156290)
- [Air Pollutants results in increased abundance of the compound] which results in increased expression of GPCPD1 mRNA (PMID 38156290)
- [[Gasoline co-treated with isobutyl alcohol] results in increased abundance of [the compound co-treated with Polycyclic Aromatic Hydrocarbons]] which results in decreased expression of GPD1L mRNA (PMID 29432896)
- [Air Pollutants results in increased abundance of the compound] which results in increased expression of GPIHBP1 mRNA (PMID 37586242)
- [Air Pollutants results in increased abundance of the compound] which results in decreased expression of GPN1 mRNA (PMID 37586242)
- [Air Pollutants results in increased abundance of the compound] which results in decreased expression of GPN3 mRNA (PMID 37586242)
- [[Gasoline co-treated with isobutyl alcohol] results in increased abundance of [the compound co-treated with Polycyclic Aromatic Hydrocarbons]] which results in decreased expression of GPR137 mRNA (PMID 29432896)
- [Air Pollutants results in increased abundance of the compound] which results in decreased expression of GPR137B mRNA (PMID 37586242)
- [Air Pollutants results in increased abundance of the compound] which results in increased expression of GPR137B mRNA (PMID 38156290)
- [Air Pollutants results in increased abundance of the compound] which results in decreased expression of GPR137C mRNA (PMID 37586242)
- [Vehicle Emissions results in increased abundance of the compound] which results in increased expression of GPR155 mRNA (PMID 36877189)
- [Air Pollutants results in increased abundance of the compound analog] which results in decreased expression of GPR162 mRNA (PMID 38156290)
- [Air Pollutants results in increased abundance of the compound] which results in decreased expression of GPR162 mRNA (PMID 38156290)
- [[Gasoline co-treated with 1-Butanol] results in increased abundance of [the compound co-treated with Polycyclic Aromatic Hydrocarbons]] which results in decreased expression of GPR162 mRNA (PMID 29432896)
- [[Gasoline co-treated with Ethanol] results in increased abundance of [the compound co-treated with Polycyclic Aromatic Hydrocarbons]] which results in decreased expression of GPR162 mRNA (PMID 29432896)
- [Air Pollutants results in increased abundance of the compound] which results in increased expression of GPR174 mRNA (PMID 37586242)
- [Air Pollutants results in increased abundance of the compound] which results in decreased expression of GPR176 mRNA (PMID 37586242)
- [Air Pollutants results in increased abundance of the compound] which results in decreased expression of GPR20 mRNA (PMID 38156290)
- [Air Pollutants results in increased abundance of the compound] which results in decreased expression of GPR25 mRNA (PMID 38200189)
- [Air Pollutants results in increased abundance of the compound] which results in increased expression of GPR25 mRNA (PMID 37586242)
- [Air Pollutants results in increased abundance of the compound] which results in increased expression of GPR3 mRNA (PMID 38156290)
- [Air Pollutants results in increased abundance of the compound analog] which results in decreased expression of GPR39 mRNA (PMID 38156290)
- [Air Pollutants results in increased abundance of the compound] which results in decreased expression of GPR39 mRNA (PMID 38156290)
- [Air Pollutants results in increased abundance of the compound] which results in increased expression of GPR39 mRNA (PMID 37586242)
- [Air Pollutants results in increased abundance of the compound] which results in increased expression of GPR68 mRNA (PMID 32487172)
- [Air Pollutants results in increased abundance of the compound] which results in increased expression of GPR75 mRNA (PMID 37586242)
- [Air Pollutants results in increased abundance of the compound] which results in increased expression of GPR78 mRNA (PMID 37586242)
- [Air Pollutants results in increased abundance of the compound] which results in decreased expression of GPR85 mRNA (PMID 37586242, 38200189)
- [Vehicle Emissions results in increased abundance of the compound] which results in increased expression of GPR89A mRNA (PMID 36877189)
- [Air Pollutants results in increased abundance of the compound] which results in decreased expression of GPRASP1 mRNA (PMID 37586242)
- [Air Pollutants results in increased abundance of the compound] which results in increased expression of GPRASP1 mRNA (PMID 38156290)
- [Air Pollutants results in increased abundance of the compound] which results in increased expression of GPRASP2 mRNA (PMID 38156290)
- [Air Pollutants results in increased abundance of the compound analog] which results in decreased expression of GPRC5A mRNA (PMID 38156290)
- [Air Pollutants results in increased abundance of the compound] which results in decreased expression of GPRC5A mRNA (PMID 38156290)
- [[Gasoline co-treated with 1-Butanol] results in increased abundance of [the compound co-treated with Polycyclic Aromatic Hydrocarbons]] which results in increased expression of GPRC5A mRNA (PMID 29432896)
- [Air Pollutants results in increased abundance of the compound] which results in decreased expression of GPRC5D mRNA (PMID 38200189)
- [Air Pollutants results in increased abundance of the compound] which results in decreased expression of GPRIN1 mRNA (PMID 38200189)
- [[Gasoline co-treated with Ethanol] results in increased abundance of [the compound co-treated with Polycyclic Aromatic Hydrocarbons]] which results in increased expression of GPS2 mRNA (PMID 29432896)
- [Air Pollutants results in increased abundance of the compound] which results in increased expression of GPSM1 mRNA (PMID 38156290)
- [Air Pollutants results in increased abundance of the compound] which results in decreased expression of GPSM2 mRNA (PMID 38156290)
- [Air Pollutants results in increased abundance of the compound analog] which results in increased expression of GPT2 mRNA (PMID 38156290)
- [[Gasoline co-treated with 1-Butanol] results in increased abundance of [the compound co-treated with Polycyclic Aromatic Hydrocarbons]] which results in increased expression of GPT2 mRNA (PMID 29432896)
- [[Gasoline co-treated with Ethanol] results in increased abundance of [the compound co-treated with Polycyclic Aromatic Hydrocarbons]] which results in increased expression of GPT2 mRNA (PMID 29432896)
- [Gasoline results in increased abundance of [the compound co-treated with Polycyclic Aromatic Hydrocarbons]] which results in increased expression of GPT2 mRNA (PMID 29432896)
- [Air Pollutants results in increased abundance of the compound] which results in increased expression of GPX1 mRNA (PMID 26419736, 30278417)
- [Vehicle Emissions results in increased abundance of the compound] which results in increased expression of GPX1 mRNA (PMID 29716632)
- [[Gasoline co-treated with Ethanol] results in increased abundance of [the compound co-treated with Polycyclic Aromatic Hydrocarbons]] which results in increased expression of GPX1P1 mRNA (PMID 29432896)
- [Air Pollutants results in increased abundance of the compound] which results in increased expression of GPX2 mRNA (PMID 30278417, 38156290)
- [Air Pollutants results in increased abundance of the compound analog] which results in decreased expression of GPX3 mRNA (PMID 38156290)
- [Air Pollutants results in increased abundance of the compound] which results in decreased expression of GPX3 mRNA (PMID 38156290)
- [Air Pollutants results in increased abundance of the compound] which results in increased expression of GPX3 mRNA (PMID 37586242)
- [[Gasoline co-treated with Ethanol] results in increased abundance of [the compound co-treated with Polycyclic Aromatic Hydrocarbons]] which results in increased expression of GPX3 mRNA (PMID 29432896)
- 4-phenylbutyric acid inhibits the reaction [the compound results in decreased expression of GPX4 protein] (PMID 36700298)
- [Air Pollutants results in increased abundance of the compound analog] which results in decreased expression of GPX4 mRNA (PMID 38156290)
- [Air Pollutants results in increased abundance of the compound] which results in decreased expression of GPX4 mRNA (PMID 38156290)
- [Air Pollutants results in increased abundance of the compound] which results in decreased expression of GPX4 protein (PMID 35608139)
- Chloroquine inhibits the reaction [the compound results in decreased expression of GPX4 protein] (PMID 36700298)
- [[Gasoline co-treated with 1-Butanol] results in increased abundance of [the compound co-treated with Polycyclic Aromatic Hydrocarbons]] which results in increased expression of GPX4 mRNA (PMID 29432896)
- [Vehicle Emissions results in increased abundance of the compound] which results in decreased expression of GPX4 mRNA (PMID 37832483)
- [Vehicle Emissions results in increased abundance of the compound] which results in decreased expression of GPX4 protein (PMID 37832483)
- [Air Pollutants results in increased abundance of the compound analog] which results in increased expression of GPX7 mRNA (PMID 38156290)
- [Air Pollutants results in increased abundance of the compound] which results in increased expression of GPX7 mRNA (PMID 38156290)
- 2-methyl-2H-pyrazole-3-carboxylic acid (2-methyl-4-o-tolylazophenyl)amide inhibits the reaction [the compound results in increased expression of GPX8 mRNA] (PMID 28655636)
- [Air Pollutants results in increased abundance of the compound] which results in decreased expression of GPX8 mRNA (PMID 37586242)
- [Vehicle Emissions results in increased abundance of the compound] which results in decreased expression of GRAMD1A mRNA (PMID 36877189)
- [Air Pollutants results in increased abundance of the compound] which results in decreased expression of GRAMD1C mRNA (PMID 37586242)
- [Air Pollutants results in increased abundance of the compound analog] which results in decreased expression of GRAMD2A mRNA (PMID 38156290)
- [Air Pollutants results in increased abundance of the compound] which results in decreased expression of GRAMD2A mRNA (PMID 38156290)
- [Air Pollutants results in increased abundance of the compound] which results in decreased expression of GRAMD2B mRNA (PMID 37586242)
- [Vehicle Emissions results in increased abundance of the compound] which results in increased expression of GRAMD4 mRNA (PMID 36877189)
- [Air Pollutants results in increased abundance of the compound] which results in increased expression of GRAP2 mRNA (PMID 37586242)
- [Air Pollutants results in increased abundance of the compound] which results in increased expression of GRAPL mRNA (PMID 37586242)
- [Air Pollutants results in increased abundance of the compound analog] which results in increased expression of GRB10 mRNA (PMID 38156290)
- [Air Pollutants results in increased abundance of the compound] which results in increased expression of GRB10 mRNA (PMID 38156290)
- GRB14 gene SNP affects the susceptibility to [Air Pollutants results in increased abundance of the compound] (PMID 27281273)
- [Air Pollutants results in increased abundance of the compound] which results in decreased methylation of GRB2 promoter (PMID 36442402)
- [Air Pollutants results in increased abundance of the compound] which results in increased expression of GRB2 mRNA (PMID 36442402)
- [Air Pollutants results in increased abundance of the compound analog] which results in decreased expression of GRB7 mRNA (PMID 38156290)
- [Vehicle Emissions results in increased abundance of the compound] which results in decreased expression of GRB7 mRNA (PMID 36877189)
- [Air Pollutants results in increased abundance of the compound analog] which results in decreased expression of GREB1 mRNA (PMID 38156290)
- [Air Pollutants results in increased abundance of the compound] which results in decreased expression of GREB1 mRNA (PMID 38156290)
- [Air Pollutants results in increased abundance of the compound analog] which results in increased expression of GREM1 mRNA (PMID 38156290)
- [Air Pollutants results in increased abundance of the compound] which results in decreased expression of GREM1 mRNA (PMID 37586242)
- [Air Pollutants results in increased abundance of the compound] which results in increased expression of GREM1 mRNA (PMID 38156290)
- [[Gasoline co-treated with 1-Butanol] results in increased abundance of [the compound co-treated with Polycyclic Aromatic Hydrocarbons]] which results in increased expression of GREM1 mRNA (PMID 29432896)
- [[Gasoline co-treated with Ethanol] results in increased abundance of [the compound co-treated with Polycyclic Aromatic Hydrocarbons]] which results in increased expression of GREM1 mRNA (PMID 29432896)
- [Gasoline results in increased abundance of [the compound co-treated with Polycyclic Aromatic Hydrocarbons]] which results in increased expression of GREM1 mRNA (PMID 29432896)
- [Vehicle Emissions results in increased abundance of the compound] which results in increased expression of GREM1 mRNA (PMID 38156290)
- [Air Pollutants results in increased abundance of the compound] which results in increased expression of GREP1 mRNA (PMID 37586242)
- [Vehicle Emissions results in increased abundance of the compound] which results in decreased expression of GRHL1 mRNA (PMID 36877189)
- [Air Pollutants results in increased abundance of the compound analog] which results in decreased expression of GRHL2 mRNA (PMID 38156290)
- [Air Pollutants results in increased abundance of the compound] which results in increased expression of GRIK1-AS2 mRNA (PMID 37586242)
- [Air Pollutants results in increased abundance of the compound] which results in increased expression of GRIK4 mRNA (PMID 37586242)
- [Air Pollutants results in increased abundance of the compound] which results in increased expression of GRIN2D mRNA (PMID 37586242)
- [Air Pollutants results in increased abundance of the compound analog] which results in decreased expression of GRINA mRNA (PMID 38156290)
- [Air Pollutants results in increased abundance of the compound] which results in decreased expression of GRINA mRNA (PMID 38156290)
- [Air Pollutants results in increased abundance of the compound] which results in increased expression of GRINA mRNA (PMID 37586242)
- [Vehicle Emissions results in increased abundance of the compound] which results in increased expression of GRIP1 mRNA (PMID 36877189)
- [Air Pollutants results in increased abundance of the compound] which results in increased expression of GRK1 mRNA (PMID 37586242)
- [[Gasoline co-treated with 1-Butanol] results in increased abundance of [the compound co-treated with Polycyclic Aromatic Hydrocarbons]] which results in increased expression of GRN mRNA (PMID 29432896)
- [Air Pollutants results in increased abundance of the compound] which results in decreased expression of GRPEL1 mRNA (PMID 37586242)
- [[Gasoline co-treated with 1-Butanol] results in increased abundance of [the compound co-treated with Polycyclic Aromatic Hydrocarbons]] which results in increased expression of GRPEL1 mRNA (PMID 29432896)
- [[Gasoline co-treated with isobutyl alcohol] results in increased abundance of [the compound co-treated with Polycyclic Aromatic Hydrocarbons]] which results in increased expression of GRPEL1 mRNA (PMID 29432896)
- [Air Pollutants results in increased abundance of the compound] which results in decreased expression of GRSF1 mRNA (PMID 37586242)
- [Vehicle Emissions results in increased abundance of the compound] which results in decreased expression of GRSF1 mRNA (PMID 36877189)
- 2-methyl-2H-pyrazole-3-carboxylic acid (2-methyl-4-o-tolylazophenyl)amide inhibits the reaction [the compound results in decreased expression of GRTP1 mRNA] (PMID 28655636)
- [Air Pollutants results in increased abundance of the compound analog] which results in increased expression of GSAP mRNA (PMID 38156290)
- [Air Pollutants results in increased abundance of the compound] which results in increased expression of GSAP mRNA (PMID 38156290)
- [Air Pollutants results in increased abundance of the compound analog] which results in decreased expression of GSDMC mRNA (PMID 38156290)
- [Air Pollutants results in increased abundance of the compound] which results in decreased expression of GSDMC mRNA (PMID 38156290)
- 2-(1,3-benzodioxol-5-yl)-N-(5-methyl-4-(1-(2-methylbenzoyl)-2,3-dihydroindol-5-yl)-1,3-thiazol-2-yl)acetamide inhibits the reaction [peoniflorin inhibits the reaction [the compound results in increased cleavage of GSDMD protein]] (PMID 38705442)
- peoniflorin inhibits the reaction [the compound results in increased cleavage of GSDMD protein] (PMID 38705442)
- [Air Pollutants results in increased abundance of the compound] which results in decreased expression of GSDME mRNA (PMID 37586242)
- [[Vehicle Emissions results in increased abundance of the compound] which co-treated with Allergens] results in decreased expression of GSG1L mRNA (PMID 38851342)
- [Air Pollutants results in increased abundance of the compound] which results in decreased expression of GSKIP mRNA (PMID 37586242)
- [Air Pollutants results in increased abundance of the compound] which results in increased expression of GSKIP mRNA (PMID 38156290)
- [Air Pollutants results in increased abundance of the compound] which results in increased expression of GSPT1 mRNA (PMID 38200189)
- [Air Pollutants results in increased abundance of the compound] which results in decreased expression of GSPT2 mRNA (PMID 37586242)

Compound: Particulate Matter (MeSH D052638)
